# G00165 + UDP-N-acetyl-D-glucosamine <=> G13062 + UDP
KEGG reaction R10139

[Equation]
G00165 + UDP-N-acetyl-D-glucosamine <=> G13062 + UDP

[Pathways]
* Glycosaminoglycan biosynthesis - heparan sulfate / heparin (map00534)

[Enzymes]
* glucuronosyl-N-acetylglucosaminyl-proteoglycan 4-alpha-N-acetylglucosaminyltransferase (EC 2.4.1.224)

[Orthologs]
* glucuronyl/N-acetylglucosaminyl transferase EXT1 (EXT1, K02366): human EXT1
* glucuronyl/N-acetylglucosaminyl transferase EXT2 (EXT2, K02367): human EXT2
